Organism: Homo sapiens
Source: HumanCellMap, localization

Members (11):
ARPC1A, ARPC5, ARPC5L, ARPIN, CORO7, DBNL, POLR2M, SMARCA2, SMARCA4, TCF25, WASHC1

Category: Arp2/3 protein complex